Pathway figure: Drug–Herb–Compound–Target–Pathway (D-H-C-T-P) network of Mecasin in Alzheimer’s disease (AD)
Paper: Network Pharmacology-Based Characterization of Mecasin (KCHO-1) as a Multi-Target Modulator of Neuroinflammatory Pathways in Alzheimer’s Disease. Hyein Jo, et al. Nutrients. 2026 Jan;18(1). PMC12787420, F6
Text mining of the figure suggests these Homo sapiens genes: AKT1, STAT3, IL6, TNF, EGFR, IL1B

Caption: Drug–Herb–Compound–Target–Pathway (D-H-C-T-P) network of Mecasin in Alzheimer’s disease (AD). Navy nodes represent the drug (Mecasin), purple nodes indicate herbs, yellow nodes denote bioactive compounds, orange nodes correspond to target genes, and green nodes represent pathways. The network illustrates the multi-component and multi-target interactions through which Mecasin may exert regulatory effects on AD-related molecular mechanisms
